Antigen 43 (flu, b2000, UniProt P39180)

Organism: Escherichia coli K-12 MG1655
General function: periplasmic space
Specific function: Controls colony form variation and autoaggregation. May function as an adhesin.

Gene Ontology:
Function: cell outer membrane; cell surface; extracellular region; integral component of membrane; periplasmic space